Pathway figure: Signaling roles for import proteins.
Paper: “Importin” signaling roles for import proteins. Ze (Cindy) Liu, et al. Cell Adh Migr. 2012 Jan 1;6(1):4-12. PMC3364137, Fig 1

Caption: Figure 1. Signaling between the muscle and tendon cell is essential for MTJ formation. (A) The leading edge of the myofiber expresses the αPS2/βPS integrin heterodimer complex before it encounters its target tendon cell. The Egf ligand Vein is secreted from the muscle and accumulates at the site of the muscle-tendon junction. The binding of Vein to the Egfr expressed on the plasma membrane of the tendon cell results in the phosphorylation of cytoplasmic MAPK. This now activates MAPK, along with the tendon-cell specific transcription factor Sr, which are capable of entering the nucleus to regulate gene expression. (B) A stable myotendinous junction is maintained by the formation of the integrin-mediated hemiadherens junctions at the site of muscle-tendon attachment. This stable integrin-ECM linkage is formed when the muscle-expressed αPS2/βPS integrin complex binds to Tig and Tsp and the tendon-expressed αPS1/βPS integrin complex binds to Laminin. Tig, Tsp and Laminin are all ECM components that are secreted into the space between the muscle and tendon cell, respectively. Continual activation of the Egfr pathway and Sr nuclear localization is essential for the transcription of genes to maintain tendon cell identity and to synthesize components necessary for this ECM-integrin linkage.
